Graphical overview of representative exclusively differentially expressed genes from our RNA sequencing data in the myeloid and lymphoid group that are clearly assigned to the BMP/TGFB signaling pathway
Overlapping Stromal Alterations in Myeloid and Lymphoid Neoplasms. Lucienne Bogun, et al. Cancers (Basel). 2024 Jun;16(11). PMC11171322, F8

Graphical overview of representative exclusively differentially expressed genes from our RNA sequencing data in the myeloid and lymphoid group that are clearly assigned to the BMP/TGFB signaling pathway. (A) Illustration of representative and exclusively differentially expressed genes only in the “all myeloid group” (MPN, MDS, AML) and the exclusively overlapping differentially expressed genes only in the “all lymphoid group” (B-ALL, B-NHL) (from Figure 5D, black highlighted genes). Translation of differentially expressed genes from our mRNA sequencing data (FDR q-value < 0.05) from overlapping genes in all myeloid and separately in all lymphoid groups to a correlation and potential protein network of these genes as generated with STRING database (Version 12.0). STRING visualization was adapted starting from TGFB1 as is highlighted with a circle. In the “all myeloid group”, 52 out of 192 exclusively differentially expressed genes in this group clearly show a direct correlation to the TGFB-signaling cascade based on current data in STRING (Version 12.0) (B, left side). In the “all lymphoid group”, 26 out of 123 exclusively differentially expressed genes in this group clearly show a direct correlation to the TGFB-signaling cascade based on current data in STRING (Version 12.0) (B, right side). Overrepresented genes are red-circled, and underrepresented genes are blue-circled. (B) Graphical overview of further exclusively differentially expressed genes in the respective group, myeloid or lymphoid group (contrasted to healthy) that are regulators or related to the WNT and BMP/TGFB signaling pathways as well as downstream targets of these signaling pathways exclusively in the respective group. (TGFB1*, was significant in p-value 0.005, FDR q-value 0.1, B-ALL sample 2 exhibited a lower Transcript per million (TPM) expression of TGFB1 than all other samples). (C) Illustration of representative and exclusively overlapping differentially expressed genes in the “all myeloid group” and the “all lymphoid group” and the relationship to the canonical and non-canonical BMP/TGFB signaling pathway. Illustration of DESeq2 Data (p-adjusted < 0.05) reveals a clear shift to SMAD-dependent BMP/TGFB signaling in MDS and AML MSCs, while B-ALL, B-NHL, and the MPN group exhibit an increase and notable number of differentially expressed genes related to SMAD independent MAPK-signaling. (D) Representative pictures of MSCs from healthy, myeloid, and lymphoid groups after 14 days of osteogenic differentiation together with SD208. DMSO serves as an internal control. MSCs were induced for osteogenic differentiation and SD208 was added to each medium change within the osteogenic differentiation period. After 14 days of induction, MSCs were stained with Alizarin Red. Scale bars indicating 100 µm are shown

Candidate Homo sapiens genes, from OCR of the figure and alias matching: TNF, TGFB1, FZD9, TGFBR3L, GSK3A, FADD, IRAK3, IBSP, TNFRSF11B, SFRP2, TNFRSF19, IRAK1, MSX2, COL4A2, COL8A2, COL9A2
